Cadm3 (MGI:MGI:2137858)
GO-CAM causal activity model. Organism: Mus musculus.

Annotated activities:
- Cadm3 acts causally upstream of or within intracellular protein localization [mutant phenotype: PMID 15893517]
- Cadm3 has protein binding; input Epb41l1 [physical interaction: PMID 15893517]
Other statements:
- Cadm3 (located in cell-cell junction) [direct assay: PMID 15893517]